Organism: Escherichia coli O17:K52:H18 (strain UMN026 / ExPEC)

Member: Galactokinase, gene galK (ECUMN_0841), UniProt B7N9Z9, EC 2.7.1.6
  alpha-D-galactose + ATP = alpha-D-galactose 1-phosphate + ADP + H(+) [RHEA:13553]
  Location: Cytoplasm
  Evidence for the pathway: by sequence model

Pathway: galactose metabolism (carbohydrate metabolism) in Escherichia coli O17:K52:H18 (strain UMN026 / ExPEC).
